Regulon: FMN regulon
Species: Rhizobium leguminosarum bv. viciae 3841
Database: RegPrecise 3
Biological process: Riboflavin biosynthesis
Effector: Flavin mononucleotide
Regulator family: RF00050
Regulog: FMN - Rhizobiales
Regulator type: RNA regulatory element
Size: 3 genes in 3 operons
Method: comparative genomics reconstruction; positions are relative to the first gene's start codon

Regulated operons:
- ribN. Element: TCTGTTCTCAGGGCG... at -238 (score 114.4). Genes: ribN (RL1692): Riboflavin permease, EamA family.
- ribB. Element: AATGTTCTCGGGGCG... at -276 (score 120.1). Genes: ribB (RL2726): 3,4-dihydroxy-2-butanone 4-phosphate synthase.
- ribH2. Element: GCCGTTCTCAGGGCG... at -219 (score 116.8). Genes: ribH2 (RL3153): 6,7-dimethyl-8-ribityllumazine synthase (EC 2.5.1.9).
